# Poly(U)-binding-splicing factor PUF60 (gene PUF60, UniProt Q2HJG2, BMDBP02005)

Organism: Bos taurus
Type: enzyme
General function: Involved in DNA binding
Specific function: DNA- and RNA-binding protein, involved in several nuclear processes such as pre-mRNA splicing, apoptosis and transcription regulation. In association with FUBP1 regulates MYC transcription at the P2 promoter through the core-TFIIH basal transcription factor. Acts as a transcriptional repressor through the core-TFIIH basal transcription factor. Represses FUBP1-induced transcriptional activation but not basal transcription. Decreases ERCC3 helicase activity. Is also involved in pre-mRNA splicing. Promotes splicing of an intron with weak 3'-splice site and pyrimidine tract in a cooperative manner with U2AF2. Involved in apoptosis induction when overexpressed in HeLa cells. Modulates alternative splicing of several mRNAs. Binds to relaxed DNA of active promoter regions. Binds to the pyrimidine tract and 3'-splice site regions of pre-mRNA; binding is enhanced in presence of U2AF2. Binds to Y5 RNA in association with TROVE2. Binds to poly(U) RNA (By similarity).

## Associated metabolites
Pyrimidine